Organism: Homo sapiens
Source: CORUM
Purification: anti tag coimmunoprecipitation
Reference: PMID 16109377

Subunits (4):
- BRD4 (bromodomain containing 4): Bromodomain-containing protein 4
- CCNT1 (cyclin T1): Cyclin-T1
- CDK9 (cyclin dependent kinase 9): Cyclin-dependent kinase 9
- MED1 (mediator complex subunit 1): Mediator of RNA polymerase II transcription subunit 1

Complex: P-TEFb-BRD4-TRAP220 complex
Brd4 is necessary to mediate the interaction between P-TEFb and Mediator complex.
Functions: nucleus; DNA-templated transcription elongation; RNA polymerase II CTD heptapeptide repeat kinase activity; positive regulation of DNA-templated transcription
